Bupivacaine
Homo sapiens, Comparative Toxicogenomics Database, MeSH D002045

Bupivacaine results in decreased expression of mRNA:
- BDNF, NLRX1, SNHG12 (PMID 35410500)

Bupivacaine results in increased expression of mRNA:
- PTGS1, PTGS2 (PMID 18165598)
- MIR497 (PMID 35410500)

Bupivacaine results in decreased expression of protein:
- CASP3, CASP9 (PMID 20194319)

Bupivacaine results in decreased activity of protein:
- KCNN2 (PMID 32909839)
- KCNQ1 (PMID 16931984)

Bupivacaine results in increased phosphorylation of protein:
- MAPK1, MAPK3 (PMID 34060177)

Interactions in context:
- MIR497 mRNA affects the reaction [Bupivacaine results in decreased expression of BDNF mRNA] (PMID 35410500)
- MIR497 mRNA inhibits the reaction [SNHG12 inhibits the reaction [Bupivacaine results in decreased expression of BDNF mRNA]] (PMID 35410500)
- NLRX1 protein affects the reaction [MIR497 mRNA affects the reaction [Bupivacaine results in decreased expression of BDNF mRNA]] (PMID 35410500)
- SNHG12 inhibits the reaction [Bupivacaine results in decreased expression of BDNF mRNA] (PMID 35410500)
- HRH1 protein binds to Bupivacaine (PMID 32061592)
- Bupivacaine results in decreased activity of [KCNQ1 protein binds to KCNE1 protein] (PMID 16931984)
- KCNE1 protein inhibits the reaction [KCNQ1 protein mutant form results in increased susceptibility to Bupivacaine] (PMID 16931984)
- Bupivacaine inhibits the reaction [KCNK9 protein results in increased transport of Potassium] (PMID 11249964)
- KCNQ1 protein mutant form results in increased susceptibility to Bupivacaine (PMID 16931984)
- Glucose promotes the reaction [Bupivacaine results in increased phosphorylation of MAPK1 protein] (PMID 34060177)
- Glucose promotes the reaction [Bupivacaine results in increased phosphorylation of MAPK3 protein] (PMID 34060177)
- MIR497 mRNA promotes the reaction [Bupivacaine results in decreased expression of NLRX1 mRNA] (PMID 35410500)
- SNHG12 inhibits the reaction [Bupivacaine results in increased expression of MIR497 mRNA] (PMID 35410500)
- SNHG12 inhibits the reaction [Bupivacaine results in decreased expression of NLRX1 mRNA] (PMID 35410500)
- [Bupivacaine results in increased expression of PTGS2] which results in increased abundance of Dinoprostone (PMID 18165598)

Effects on cell and tissue processes:
- [Bupivacaine co-treated with Glucose] results in increased apoptotic process, in Neurons, Cell Line, Tumor (PMID 34060177)
- Bupivacaine results in increased apoptotic process, in Nervous System, Cell Line, Tumor (PMID 19224816)
- Bupivacaine results in increased apoptotic process, in Chondrocytes, Cells, Cultured (PMID 20194319)
- Bupivacaine results in increased apoptotic process, in Neurons, Cell Line, Tumor (PMID 35410500)
- MIR497 mRNA affects the reaction [Bupivacaine results in increased apoptotic process], in Neurons, Cell Line, Tumor (PMID 35410500)
- MIR497 mRNA inhibits the reaction [SNHG12 inhibits the reaction [Bupivacaine results in increased apoptotic process]], in Neurons, Cell Line, Tumor (PMID 35410500)
- NLRX1 protein affects the reaction [MIR497 mRNA affects the reaction [Bupivacaine results in increased apoptotic process]], in Neurons, Cell Line, Tumor (PMID 35410500)
- SNHG12 inhibits the reaction [Bupivacaine results in increased apoptotic process], in Neurons, Cell Line, Tumor (PMID 35410500)
- Bupivacaine results in increased cell death, in Chondrocytes (PMID 18658020)
- Bupivacaine results in increased cell death, in Neurons, Cell Line, Tumor (PMID 34060177)
- [Bupivacaine results in increased susceptibility to Glucose] which results in increased cell death, in Neurons, Cell Line, Tumor (PMID 34060177)
- [U 0126 co-treated with waixenicin A] inhibits the reaction [Bupivacaine results in increased cell death], in Neurons, Cell Line, Tumor (PMID 34060177)
- [U 0126 co-treated with waixenicin A] inhibits the reaction [[Bupivacaine results in increased susceptibility to Glucose] which results in increased cell death], in Neurons, Cell Line, Tumor (PMID 34060177)
- U 0126 inhibits the reaction [[Bupivacaine results in increased susceptibility to Glucose] which results in increased cell death], in Neurons, Cell Line, Tumor (PMID 34060177)
- waixenicin A inhibits the reaction [[Bupivacaine results in increased susceptibility to Glucose] which results in increased cell death], in Neurons, Cell Line, Tumor (PMID 34060177)
- Bupivacaine affects cellular calcium ion homeostasis, in Neurons, Cell Line, Tumor (PMID 34060177)
- Dantrolene inhibits the reaction [Glucose promotes the reaction [Bupivacaine affects cellular calcium ion homeostasis]], in Neurons, Cell Line, Tumor (PMID 34060177)
- Glucose promotes the reaction [Bupivacaine affects cellular calcium ion homeostasis], in Neurons, Cell Line, Tumor (PMID 34060177)
- waixenicin A inhibits the reaction [Glucose promotes the reaction [Bupivacaine affects cellular calcium ion homeostasis]], in Neurons, Cell Line, Tumor (PMID 34060177)
- Bupivacaine results in decreased cellular metabolic process, in Neurons, Cell Line, Tumor (PMID 35410500)
- MIR497 mRNA affects the reaction [Bupivacaine results in decreased cellular metabolic process], in Neurons, Cell Line, Tumor (PMID 35410500)
- MIR497 mRNA inhibits the reaction [SNHG12 inhibits the reaction [Bupivacaine results in decreased cellular metabolic process]], in Neurons, Cell Line, Tumor (PMID 35410500)
- NLRX1 protein affects the reaction [MIR497 mRNA affects the reaction [Bupivacaine results in decreased cellular metabolic process]], in Neurons, Cell Line, Tumor (PMID 35410500)
- SNHG12 inhibits the reaction [Bupivacaine results in decreased cellular metabolic process], in Neurons, Cell Line, Tumor (PMID 35410500)
- Bupivacaine results in increased channel activity, in Neurons, Cell Line, Tumor (PMID 34060177)
- [Bupivacaine results in increased susceptibility to Glucose] which results in increased channel activity, in Neurons, Cell Line, Tumor (PMID 34060177)
- waixenicin A promotes the reaction [Bupivacaine results in increased channel activity], in Neurons, Cell Line, Tumor (PMID 34060177)
- waixenicin A promotes the reaction [[Bupivacaine results in increased susceptibility to Glucose] which results in increased channel activity], in Neurons, Cell Line, Tumor (PMID 34060177)
- Bupivacaine results in increased detection of oxidative stress, in Neurons, Cell Line, Tumor (PMID 35410500)
- [Bupivacaine results in increased detection of oxidative stress] which results in increased abundance of Malondialdehyde, in Neurons, Cell Line, Tumor (PMID 35410500)
- MIR497 mRNA affects the reaction [[Bupivacaine results in increased detection of oxidative stress] which results in increased abundance of Malondialdehyde], in Neurons, Cell Line, Tumor (PMID 35410500)
- MIR497 mRNA inhibits the reaction [SNHG12 inhibits the reaction [[Bupivacaine results in increased detection of oxidative stress] which results in increased abundance of Malondialdehyde]], in Neurons, Cell Line, Tumor (PMID 35410500)
- NLRX1 protein affects the reaction [MIR497 mRNA affects the reaction [[Bupivacaine results in increased detection of oxidative stress] which results in increased abundance of Malondialdehyde]], in Neurons, Cell Line, Tumor (PMID 35410500)
- SNHG12 inhibits the reaction [Bupivacaine results in increased detection of oxidative stress], in Neurons, Cell Line, Tumor (PMID 35410500)
- SNHG12 inhibits the reaction [[Bupivacaine results in increased detection of oxidative stress] which results in increased abundance of Malondialdehyde], in Neurons, Cell Line, Tumor (PMID 35410500)
- Bupivacaine results in decreased glutathione peroxidase activity, in Neurons, Cell Line, Tumor (PMID 35410500)
- MIR497 mRNA affects the reaction [Bupivacaine results in decreased glutathione peroxidase activity], in Neurons, Cell Line, Tumor (PMID 35410500)
- MIR497 mRNA inhibits the reaction [SNHG12 inhibits the reaction [Bupivacaine results in decreased glutathione peroxidase activity]], in Neurons, Cell Line, Tumor (PMID 35410500)
- NLRX1 protein affects the reaction [MIR497 mRNA affects the reaction [Bupivacaine results in decreased glutathione peroxidase activity]], in Neurons, Cell Line, Tumor (PMID 35410500)
- SNHG12 inhibits the reaction [Bupivacaine results in decreased glutathione peroxidase activity], in Neurons, Cell Line, Tumor (PMID 35410500)
- Bupivacaine results in increased regulation of blood pressure, in Cardiovascular System (PMID 878832)
- Bupivacaine affects regulation of heart rate, in Fetus, Cardiovascular System (PMID 7315898)
- Bupivacaine results in decreased regulation of heart rate, in Heart (PMID 7772369)
- Bupivacaine results in increased regulation of heart rate, in Heart (PMID 878832)
- Bupivacaine results in decreased superoxide dismutase activity, in Neurons, Cell Line, Tumor (PMID 35410500)
- MIR497 mRNA affects the reaction [Bupivacaine results in decreased superoxide dismutase activity], in Neurons, Cell Line, Tumor (PMID 35410500)
- MIR497 mRNA inhibits the reaction [SNHG12 inhibits the reaction [Bupivacaine results in decreased superoxide dismutase activity]], in Neurons, Cell Line, Tumor (PMID 35410500)
- NLRX1 protein affects the reaction [MIR497 mRNA affects the reaction [Bupivacaine results in decreased superoxide dismutase activity]], in Neurons, Cell Line, Tumor (PMID 35410500)
- SNHG12 inhibits the reaction [Bupivacaine results in decreased superoxide dismutase activity], in Neurons, Cell Line, Tumor (PMID 35410500)
